SynGO synapse annotation of Elfn1
GO-CAM causal activity model. Organism: Mus musculus.
Rationale: Figure 1b: in a series of biochemical fractions from mouse brain, transmembrane protein Elfn1 was enriched in PSD and synaptic membrane fractions. Figure 1j: Double immunofluorescence staining of the hippocampal CA1 and DG regions for Elfn1 and mGluR1a (GRM1) showed partial overlap and confirmed postsynaptic spine localization for Elfn1. Figure 2a: postsynaptic Elfn1 recruits presynaptic mGluR7 (GRM7). Overexpression of GFP-Elfn1 strongly increased mGluR7 intensity in dissociated hippocampal neurons. Figure 2c: Triple immunolabeling of endogenous Elfn1, mGluR7 (GRM7) and Vglut1 in untransfected hippocampal neurons at DIV51. mGluR7 signals overlapped with Vglut1 and were adjacent to Elfn1 signals. Figure 3: Elfn1 binds mGluR7 (GRM7) in knockout controlled reverse-immunoprecipitation.. Experimental description: Results, Figure 1 legend: "Double immunofluorescence staining of the hippocampal CA1 and DG regions. Vibratome coronal sections from 4-month-old WT mouse brain were stained with anti-Elfn1 (magenta) and anti-mGluR1a (green)." antibody: "For production of anti-Elfn antibodies, rabbits were immunized with a synthesized C-terminal Elfn1 peptide (aa 817-828), purified Elfn1-GST (glutathione S-transferase)"
Gene products: Elfn1

Annotated activities:
1. activity of Elfn1 [PMID 25047565]
   part of: synaptic membrane adhesion (occurs in glutamatergic synapse (part of hippocampal formation)) [PMID 25047565]